Regulon: SAV1329 regulon
Species: Streptomyces avermitilis MA-4680
Database: RegPrecise 3
Biological process: Galactosides utilization
Effector: Beta-galactosides
Regulator family: LacI
Regulator locus tag: SAV_1329
Regulog: SAV1329 - Streptomycetaceae
Regulator type: Transcription factor
Regulation mode: repressor
Size: 6 genes in 2 operons
Method: comparative genomics reconstruction; positions are relative to the first gene's start codon

Regulated operons:
- lacA-ganA. Site: TTCTGTGAGCGTTCACAGTA at -132 (score 7.1). Genes: lacA (SAV_1325): Beta-galactosidase (EC 3.2.1.23); ganA (SAV_1324): Arabinogalactan endo-1,4-beta-galactosidase (EC 3.2.1.89).
- SAV_1326-SAV_1327-SAV_1328-SAV_1329. Site: TACTGTGAACGCTCACAGAA at -73 (score 7.1). Genes: SAV_1326: Predicted galactosides ABC transporter, substrate-binding protein; SAV_1327: Predicted galactosides ABC transporter, permease protein 1; SAV_1328: Predicted galactosides ABC transporter, permease protein 2; SAV_1329: Predicted galactosides utilization transcriptional regulator, LacI-family.
